Pathway: pentose phosphate pathway
Organism: Salmonella paratyphi C (strain RKS4594)

Class: Carbohydrate degradation

Sub-pathway: D-ribose 5-phosphate from D-ribulose 5-phosphate (non-oxidative stage)
Step 1 of 1: Ribose-5-phosphate isomerase A, gene rpiA (SPC_3124), UniProt C0PY37, EC 5.3.1.6
  aldehydo-D-ribose 5-phosphate = D-ribulose 5-phosphate [RHEA:14657]
  Evidence for the pathway: by sequence model

Sub-pathway: D-ribulose 5-phosphate from D-glucose 6-phosphate (oxidative stage)
Step 2 of 3: 6-phosphogluconolactonase, gene pgl (SPC_0781), UniProt C0PWX3, EC 3.1.1.31
  6-phospho-D-glucono-1,5-lactone + H2O = 6-phospho-D-gluconate + H(+) [RHEA:12556]
  Evidence for the pathway: by sequence model
